ethylbenzene
Xenopus laevis, Comparative Toxicogenomics Database, MeSH C004912

Interactions in context:
- ethylbenzene results in decreased activity of [GRIN1 protein binds to GRIN2A protein] (PMID 11090101)
- ethylbenzene results in decreased activity of [GRIN1 protein binds to GRIN2B protein] (PMID 11090101)
